MNXR119259: reaction in the MetaNetX namespace

Reaction: H(+) (MNXM1) + 3-oxododecanoate (MNXM3172) + a soluble [acyl-carrier protein] (MNXM740695) = O-(S-3-oxododecanoylpantetheine-4'-phosphoryl)-L-serine residue (MNXM728598) + H2O (WATER)
Mass and charge balanced.
Compounds:
- H(+) (MNXM1; mnx:PROTON), H, charge 1, SMILES [H+]
- 3-oxododecanoate (MNXM3172; chebi:29743), C12H21O3, charge -1, SMILES CCCCCCCCCC(=O)CC(=O)[O-]
- a soluble [acyl-carrier protein] (MNXM740695; metacycM:ACP), C14H25N3O8PS*2, charge -1, SMILES [*]N[C@@H](COP(=O)([O-])OCC(C)(C)[C@@H](O)C(=O)NCCC(=O)NCCS)C([*])=O
- O-(S-3-oxododecanoylpantetheine-4'-phosphoryl)-L-serine residue (MNXM728598; chebi:78469), C26H45N3O10PS*2, charge -1, SMILES [*]N[C@@H](COP(=O)([O-])OCC(C)(C)[C@@H](O)C(=O)NCCC(=O)NCCSC(=O)CC(=O)CCCCCCCCC)C([*])=O
- H2O (WATER; mnx:WATER), H2O, charge 0, SMILES [H]O[H]
EC numbers: 3.1.2

The same reaction in each source database:
- MetaCyc RXN-15281: a 3-oxododecanoyl-[acp] + H2O => 3-oxo-dodecanoate + a soluble [acyl-carrier protein] + H+
